purine metabolism in Escherichia coli O127:H6 str. E2348/69
Subsystem of iE2348C_1286, a genome-scale metabolic model of Escherichia coli O127:H6 str. E2348/69. It holds 1 reaction and 1 gene.

- ATP + DAMP <-> ADP + DADP in the cytosol. Deoxyadenylate kinase (EC 2.7.4.11, 2.7.4.13, 2.7.4.3), encoded by E2348C_RS02145.